Candidate Homo sapiens genes, from OCR of the figure and alias matching: CD28, IRF4, RUNX3, BATF, TNF, TOX

Caption: The early antigen-driven transcriptional pathway in effector CDT8 T cells and in exhausted CD8 T cells. (A). During acute infection, nuclear factor of activated T cells (NFAT)/c-Jun/c-Fos ternary complexes act downstream of T-cell receptor (TCR) and CD28 costimulatory receptor to induce the expression of effector cytokines. c-Jun/c-Fos also induce the expression of cell cycle genes. TCR-responsive ATF-like (BATF) and interferon responsive factor 4 (IRF4) TFs form ternary complexes with each of the Jun proteins at AP-1-IRF composite sites (AICE) composite sites present in enhancers of target genes, where they promote chromatin accessibility. IL-12R activation triggers chromatin remodeling, which allows continuous expression of lineage-specific transcription factors and effector genes. (B) During chronic infection and cancer, persistent antigen exposure leads to continuous expression of PD-1 and other inhibitor receptors (IRs), and to continuous induction of IFR4, BATF and NFAT TFs. The gradual loss of c-Jun/AP-1 by co-inhibitory signaling allows partnerless NFAT to induce TOX and NR4A TFs. In sequence, TOX and NR4A promote chromatin accessibility at exhaustion-associated genes. In absence of c-Jun, NFAT/BATF/IRF4 and JUNB/BATF/IRF4 form ternary complexes at NAICE and AICE composite sites present in enhancer and promoters of exhaustion-related genes.
Paper: The Multifaceted Output of c-Jun Biological Activity: Focus at the Junction of CD8 T Cell Activation and Exhaustion. Athanasios G. Papavassiliou, et al. Cells. 2020 Nov;9(11):2470. PMC7697663, Figure 3
Pathway figure: Early antigen-driven transcriptional pathway in effector CDT8 T cells and in exhausted CD8 T cells
